photosynthetic 3-hydroxybutanoate biosynthesis (engineered) (MetaCyc pathway)

30 reactions in ModelSEED biochemistry, ordered through shared intermediates.

1. 2-Phospho-D-glycerate <=> H2O + Phosphoenolpyruvate
  2-phospho-D-glycerate hydro-lyase (phosphoenolpyruvate-forming), rxn00459; EC 4.2.1.11; dG'0 -0.8 +/- 0.3 kcal/mol (openTECR)
2. ATP + Pyruvate <=> ADP + Phosphoenolpyruvate + H+
  ATP:pyruvate 2-O-phosphotransferase, rxn00148; EC 2.7.1.40; dG'0 4.7 +/- 1.1 kcal/mol (openTECR)
3. 2-Phospho-D-glycerate <=> 3-Phosphoglycerate
  2-Phospho-D-glycerate 2,3-phosphomutase, rxn01106; EC 5.4.2.1, 5.4.2.11, 5.4.2.12; dG'0 -1.4 +/- 0.2 kcal/mol (openTECR)
4. ATP + 3-Phosphoglycerate <=> ADP + 1,3-Bisphospho-D-glycerate
  ATP:3-phospho-D-glycerate 1-phosphotransferase, rxn01100; EC 2.7.2.3; dG'0 4.9 +/- 0.3 kcal/mol (openTECR)
5. NADP + Phosphate + Glyceraldehyde3-phosphate <=> NADPH + H+ + 1,3-Bisphospho-D-glycerate
  D-glyceraldehyde-3-phosphate:NADP+ oxidoreductase (phosphorylating), rxn00782; EC 1.2.1.13, 1.2.1.59; dG'0 0.3 +/- 1.5 kcal/mol (dGPredictor)
6. Sedoheptulose 1,7-bisphosphate <=> Glycerone-phosphate + D-Erythrose4-phosphate
  Sedoheptulose 1,7-bisphosphate D-glyceraldehyde-3-phosphate-lyase, rxn01334; EC 4.1.2.-, 4.1.2.13; dG'0 4.1 +/- 0.7 kcal/mol (eQuilibrator)
7. beta-D-Fructose 1,6-bisphosphate <=> Glycerone-phosphate + Glyceraldehyde3-phosphate
  beta-D-fructose-1,6-bisphosphate D-glyceraldehyde-3-phosphate-lyase (glycerone-phosphate-forming), rxn15116; EC 4.1.2.13; dG'0 5.6 +/- 0.5 kcal/mol (openTECR)
8. Glyceraldehyde3-phosphate <=> Glycerone-phosphate
  D-glyceraldehyde-3-phosphate aldose-ketose-isomerase, rxn00747; EC 5.3.1.1; dG'0 -1.9 +/- 0.1 kcal/mol (openTECR)
9. H2O + Sedoheptulose 1,7-bisphosphate => Phosphate + Sedoheptulose7-phosphate
  Sedoheptulose 1,7-bisphosphate 1-phosphohydrolase, rxn01345; EC 3.1.3.11, 3.1.3.37; dG'0 -4.2 +/- 0.8 kcal/mol (eQuilibrator)
10. Glyceraldehyde3-phosphate + Sedoheptulose7-phosphate <=> ribose-5-phosphate + D-Xylulose5-phosphate
  Sedoheptulose-7-phosphate:D-glyceraldehyde-3-phosphate glycolaldehyde transferase, rxn01200; EC 2.2.1.1; dG'0 0.3 +/- 0.3 kcal/mol (openTECR)
11. ribose-5-phosphate <=> D-Ribulose5-phosphate
  D-ribose-5-phosphate aldose-ketose-isomerase, rxn00777; EC 5.3.1.6; dG'0 0.7 +/- 0.3 kcal/mol (openTECR)
12. ATP + D-Ribulose5-phosphate <=> ADP + H+ + D-Ribulose 1,5-bisphosphate
  ATP:D-ribulose-5-phosphate 1-phosphotransferase, rxn01111; EC 2.7.1.19; dG'0 -3.1 +/- 1.5 kcal/mol (dGPredictor)
13. H2O + CO2 + D-Ribulose 1,5-bisphosphate <=> 2 H+ + 2 3-Phosphoglycerate
  3-phospho-D-glycerate carboxy-lyase (dimerizing; D-ribulose-1,5-bisphosphate-forming), rxn00018; EC 4.1.1.39
14. NAD + (S)-3-Hydroxybutyryl-CoA <=> NADH + H+ + Acetoacetyl-CoA
  (S)-3-Hydroxybutanoyl-CoA:NAD+ oxidoreductase, rxn01451; EC 1.1.1.211, 1.1.1.35; dG'0 2.1 +/- 1.7 kcal/mol (openTECR)
15. NADP + 3-Hydroxybutanoyl-CoA <=> NADPH + H+ + Acetoacetyl-CoA
  (S)-3-Hydroxybutanoyl-CoA:NADP+ oxidoreductase, rxn03861; EC 1.1.1.157, 1.1.1.36; dG'0 3.3 +/- 0.5 kcal/mol (eQuilibrator)
16. 2 Acetyl-CoA <=> CoA + Acetoacetyl-CoA
  Acetyl-CoA:acetyl-CoA C-acetyltransferase, rxn00178; EC 2.3.1.9; dG'0 5.7 +/- 0.6 kcal/mol (openTECR)
17. H2O + beta-D-Fructose 1,6-bisphosphate <=> Phosphate + beta-D-Fructose 6-phosphate
  beta-D-Fructose 1,6-bisphosphate 1-phosphohydrolase, rxn15494; EC 3.1.3.11; dG'0 -2.7 +/- 1.1 kcal/mol (openTECR)
18. Glyceraldehyde3-phosphate + beta-D-Fructose 6-phosphate <=> D-Xylulose5-phosphate + D-Erythrose4-phosphate
  beta-D-Fructose 6-phosphate:D-glyceraldehyde-3-phosphate glycolaldehyde transferase, rxn15271; EC 2.2.1.1; dG'0 1.8 +/- 0.4 kcal/mol (openTECR)
19. D-Ribulose5-phosphate <=> D-Xylulose5-phosphate
  D-Ribulose-5-phosphate 3-epimerase, rxn01116; EC 5.1.3.1; dG'0 -0.2 +/- 0.3 kcal/mol (openTECR)
20. NADP + H+ + 2 Reduced-ferredoxins <=> NADPH + 2 Oxidized-ferredoxins
  TPNH-ferredoxin reductase, rxn17196; EC 1.18.1.2
21. Oxidized-Plastocyanins [inside] + Reduced-ferredoxins [outside] <=> hn [inside] + Oxidized-ferredoxins [outside] + Plastocyanin-Reduced [inside]
  unnamed reaction, rxn42904; EC 1.97.1.12
22. 2 H2O + 2 Plastoquinone A + 4 hn <=> O2 + 2 Plastoquinol-9
  H2O:plastoquinone reductase (light-dependent), rxn20632; EC 1.10.3.9
23. Plastoquinol-9 + 2 Oxidized-Plastocyanins <=> 2 H+ + Plastoquinone A + 2 Plastocyanin-Reduced
  plastoquinol-plastocyanin reductase, rxn20595; EC 1.10.9.1, 1.10.99.1
24. CoA => 2 Acetyl-CoA
  unnamed reaction, rxn43338
25. NAD + CoA + Pyruvate <=> NADH + CO2 + Acetyl-CoA
  pyruvate:NAD+ 2-oxidoreductase (CoA-acetylating), rxn00154; EC 1.2.1.-, 1.2.1.M10, 1.2.4.1, 1.8.1.4, 2.3.1.12
26. H2O + (S)-3-Hydroxybutyryl-CoA => CoA + H+ + (S)-3-Hydroxybutanoate
  unnamed reaction, rxn46831; dG'0 -5.0 +/- 0.6 kcal/mol (eQuilibrator)
27. ADP + H+ => ATP + Pyruvate
  unnamed reaction, rxn47178; dG'0 -293.0 +/- 1.5 kcal/mol (dGPredictor)
28. H2O + 3-Hydroxybutanoyl-CoA => CoA + H+ + (R)-3-Hydroxybutanoate
  unnamed reaction, rxn47998; dG'0 -9.7 +/- 0.6 kcal/mol (eQuilibrator)
29. O2 [inside] + 4 H+ [inside] + 2 Plastoquinol-9 [inside] <=> 2 H2O [inside] + 4 H+ [outside] + 2 Plastoquinone A [inside] + hn [inside]
  unnamed reaction, rxn46370; EC 1.10.3.9
30. 2 H+ [outside] + Plastoquinol-9 [inside] + 2 Oxidized-Plastocyanins [inside] <=> 4 H+ [inside] + Plastoquinone A [inside] + 2 Plastocyanin-Reduced [inside]
  unnamed reaction, rxn47815; EC 7.1.1.f

Classes: Storage Compound Biosynthesis

Contains: (R)- and (S)-3-hydroxybutanoate biosynthesis (engineered); Calvin-Benson-Bassham cycle; oxygenic photosynthesis; pentose phosphate pathway (partial); photosynthesis light reactions